U-box domain-containing protein 12/13/14
KEGG ortholog K27628
Symbol: PUB12_13_14
EC: 2.3.2.27

Pathways
  Plant hormone signal transduction (map04075)

Functional classification
  KEGG Orthology (KO) > Brite Hierarchies > Protein families: genetic information processing > Ubiquitin system
  Enzymes > 2. Transferases > 2.3  Acyltransferases > 2.3.2  Aminoacyltransferases > 2.3.2.27  RING-type E3 ubiquitin transferase
  Ubiquitin system > Ubiquitin ligases (E3) > U-box type E3

Genes in model organisms
  Arabidopsis thaliana (thale cress): PUB12, PUB13, PUB14, PUB15
  Oryza sativa japonica (Japanese rice): 4332412, OsPUB12, SPL11

References
  Kong L et al. Degradation of the ABA co-receptor ABI1 by PUB12/13 U-box E3 ligases. Nat Commun 6:8630 (2015) PMID:26482222
  Zhou J et al. Regulation of Arabidopsis brassinosteroid receptor BRI1 endocytosis and degradation by plant U-box PUB12/PUB13-mediated ubiquitination. Proc Natl Acad Sci U S A 115:E1906-E1915 (2018) PMID:29432171
